Relations of Homo sapiens MIR4496 in Comparative Toxicogenomics Database, through Pathway Commons

MIR4496 is affected by aristolochic acid A [PMID 33212167]; cyclosporin A [PMID 27989131].